Reaction: glutathione disulfide (MNXM1371191) + (R)-pantetheine (MNXM727034) = glutathione (MNXM490899) + Bis(N-pantothenylamidoethyl) disulfide (MNXM739375)
Not balanced or not checked.
Compounds:
- glutathione disulfide (MNXM1371191; chebi:58297), C20H30N6O12S2, charge -2, SMILES [NH3+][C@@H](CCC(=O)N[C@@H](CSSC[C@H](NC(=O)CC[C@H]([NH3+])C(=O)[O-])C(=O)NCC(=O)[O-])C(=O)NCC(=O)[O-])C(=O)[O-]
- (R)-pantetheine (MNXM727034; chebi:16753), C11H22N2O4S, charge 0, SMILES CC(C)(CO)[C@@H](O)C(=O)NCCC(=O)NCCS
- glutathione (MNXM490899; chebi:57925), C10H16N3O6S, charge -1, SMILES [NH3+][C@@H](CCC(=O)N[C@@H](CS)C(=O)NCC(=O)[O-])C(=O)[O-]
- Bis(N-pantothenylamidoethyl) disulfide (MNXM739375; chebi:181909), C22H42N4O8S2, charge 0, SMILES CC(C)(CO)C(O)C(=O)NCCC(=O)NCCSSCCNC(=O)CCNC(=O)C(O)C(C)(C)CO

The same reaction in each source database:
- ModelSEED: GSH + Pantethine = Oxidized glutathione + Pantetheine

Names: RXNBWI-26.c

Source identifiers: ModelSEED rxn38698
MetaNetX MNXR182541
